# small nucleolar RNA SNORD48
KEGG ortholog K26303
Symbol: SNORD48, U48

[Genes in model organisms]
* Homo sapiens (human): SNORD48
* Mus musculus (house mouse): Gm25744
* Rattus norvegicus (rat): Snord48
